A mathematical model

445. 4.99.1.4: Siroheme [intracellular] + 2 H+ [intracellular] <=> Iron [intracellular] + Sirohydrochlorin [intracellular]
446. 4.1.1.37: Uroporphyrinogen III [intracellular] + 4 H+ [intracellular] <=> Coproporphyrinogen III [intracellular] + 4 CO2 [intracellular]
447. Presqualene diphosphate:farnesyl-diphosphate farnesyltransferase: Presqualene diphosphate [intracellular] + NADPH [intracellular] + H+ [intracellular] => Pyrophosphate [intracellular] + Squalene [intracellular] + NADP+ [intracellular] + H+ [intracellular]
448. 3.1.3.-: 5-Amino-6-(5'-phosphoribitylamino)uracil [intracellular] + H2O [intracellular] => 4-(1-D-Ribitylamino)-5-amino-2,6-dihydroxypyrimidine [intracellular] + Orthophosphate [intracellular]
449. 5.4.99.-: D-Ribulose 5-phosphate [intracellular] => 3, 4-Dihydroxy-2-butanone 4-phosphate [intracellular] + Formate [intracellular] + H+ [intracellular]
450. N-(5-Phospho-D-ribosyl)anthranilate:pyrophosphate: N-(5-Phospho-D-ribosyl)anthranilate [intracellular] + Pyrophosphate [intracellular] + H+ [intracellular] <=> Anthranilate [intracellular] + 5-Phospho-alpha-D-ribose 1-diphosphate [intracellular]
451. 5-Phosphoribosylamine:pyrophosphate phosphoribosyltransferase: L-Glutamine [intracellular] + 5-Phospho-alpha-D-ribose 1-diphosphate [intracellular] + H2O [intracellular] => 5-Phosphoribosylamine [intracellular] + Pyrophosphate [intracellular] + L-Glutamate [intracellular] + 2 H+ [intracellular]
452. Acetyl-CoA:L-homoserine O-acetyltransferase: Acetyl-CoA [intracellular] + L-Homoserine [intracellular] => CoA [intracellular] + O-Acetyl-L-homoserine [intracellular]
453. L-Homoserine:NADP+ oxidoreductase: L-Homoserine [intracellular] + NADP+ [intracellular] <=> L-Aspartate 4-semialdehyde [intracellular] + NADPH [intracellular] + 2 H+ [intracellular]
454. (3S)-3-Hydroxyacyl-CoA:NAD+ oxidoreductase: (3S)-3-Hydroxyacyl-CoA [intracellular] + NAD+ [intracellular] <=> 3-Oxoacyl-CoA [intracellular] + NADH [intracellular] + H+ [intracellular]
455. 1-(5-Phospho-D-ribosyl)-ATP:pyrophosphate phosphoribosyl-transferase: Phosphoribosyl-ATP [intracellular] + Pyrophosphate [intracellular] + H+ [intracellular] <=> ATP [intracellular] + 5-Phospho-alpha-D-ribose 1-diphosphate [intracellular]
456. beta-D-Fructose 1,6-bisphosphate D-glyceraldehyde-3-phosphate-lyase: D-Fructose 1,6-bisphosphate [intracellular] <=> Glycerone phosphate [intracellular] + D-Glyceraldehyde 3-phosphate [intracellular]
457. (S)-2-Acetolactate methylmutase: (S)-2-Acetolactate [intracellular] <=> 3-Hydroxy-3-methyl-2-oxobutanoic acid [intracellular]
458. (R)-2,3-Dihydroxy-3-methylpentanoate hydro-lyase: (R)-2,3-Dihydroxy-3-methylpentanoate [intracellular] => (3R)-3-Methyl-2-oxopentanoic acid [intracellular] + H2O [intracellular]
459. (S)-3-Hydroxybutanoyl-CoA:NAD+ oxidoreductase: (S)-3-Hydroxybutanoyl-CoA [intracellular] + NAD+ [intracellular] <=> Acetoacetyl-CoA [intracellular] + NADH [intracellular] + H+ [intracellular]
460. (S)-3-Hydroxy-3-methylglutaryl-CoA acetoacetyl-CoA-lyase: (S)-3-Hydroxy-3-methylglutaryl-CoA [intracellular] + CoA [intracellular] + H+ [intracellular] <=> Acetyl-CoA [intracellular] + H2O [intracellular] + Acetoacetyl-CoA [intracellular]
461. N-(L-Argininosuccinate) arginie-lyase: N-(L-Arginino)succinate [intracellular] <=> Fumarate [intracellular] + L-Arginine [intracellular]
462. N6-(1,2-Dicarboxyethyl)AMP AMP-lyase: N6-(1,2-Dicarboxyethyl)-AMP [intracellular] <=> Fumarate [intracellular] + AMP [intracellular]
463. Tetrahydrofolate:L-glutamate gamma-ligase (ADP-forming): ATP [intracellular] + Dihydropteroate [intracellular] + L-Glutamate [intracellular] => ADP [intracellular] + Orthophosphate [intracellular] + Dihydrofolate [intracellular] + H+ [intracellular]
464. (S)-Malate hydro-lyase: Fumarate [intracellular] + H2O [intracellular] <=> (S)-Malate [intracellular]
465. Dihydrofolate:NADP+ oxidoreductase: Dihydrofolate [intracellular] + NADP+ [intracellular] <=> Folate [intracellular] + NADPH [intracellular] + H+ [intracellular]
466. ATP:(R)-mevalonate 5-phosphotransferase: ATP [intracellular] + (R)-Mevalonate [intracellular] => ADP [intracellular] + (R)-5-Phosphomevalonate [intracellular] + H+ [intracellular]
467. 2'-Deoxyguanosine 5'-monophosphate phosphohydrolase: dGMP [intracellular] + H2O [intracellular] => Deoxyguanosine [intracellular] + Orthophosphate [intracellular]
468. 2.4.2.4: Deoxyguanosine [intracellular] + Orthophosphate [intracellular] <=> Guanine [intracellular] + 2-Deoxy-D-ribose 1-phosphate [intracellular]
469. 2.6.1.1: L-Cysteate [intracellular] + 2-Oxoglutarate [intracellular] + H+ [intracellular] <=> 3-Sulfopyruvate [intracellular] + L-Glutamate [intracellular]
470. ATP:N-acetyl-L-glutamate 5-phosphotransferase: ATP [intracellular] + N-Acetyl-L-glutamate [intracellular] => ADP [intracellular] + N-Acetyl-L-glutamate 5-phosphate [intracellular]
471. ATP:L-homoserine O-phosphotransferase: ATP [intracellular] + L-Homoserine [intracellular] => ADP [intracellular] + O-Phospho-L-homoserine [intracellular] + H+ [intracellular]
472. ADPribose ribophosphohydrolase: ADPribose [intracellular] + H2O [intracellular] => AMP [intracellular] + D-Ribose 5-phosphate [intracellular] + 2 H+ [intracellular]
473. D-Ribose 1,5-phosphomutase: D-Ribose 1-phosphate [intracellular] <=> D-Ribose 5-phosphate [intracellular]
474. D-Ribose-5-phosphate ketol-isomerase: D-Ribose 5-phosphate [intracellular] <=> D-Ribulose 5-phosphate [intracellular]
475. ATP:D-ribose 5-phosphotransferase: ATP [intracellular] + D-Ribose [intracellular] => ADP [intracellular] + D-Ribose 5-phosphate [intracellular] + H+ [intracellular]
476. (S)-Dihydroorotate amidohydrolase: (S)-Dihydroorotate [intracellular] + H2O [intracellular] <=> N-Carbamoyl-L-aspartate [intracellular]
477. ATP:D-ribose-5-phosphate pyrophosphotransferase: ATP [intracellular] + D-Ribose 5-phosphate [intracellular] <=> AMP [intracellular] + 5-Phospho-alpha-D-ribose 1-diphosphate [intracellular] + H+ [intracellular]
478. 2-Deoxy-D-ribose-5-phosphate acetaldehyde-lyase: 2-Deoxy-D-ribose 5-phosphate [intracellular] <=> D-Glyceraldehyde 3-phosphate [intracellular] + Acetaldehyde [intracellular]
479. ATP:D-glucose 6-phosphotransferase: ATP [intracellular] + alpha-D-Glucose [intracellular] <=> ADP [intracellular] + alpha-D-Glucose 6-phosphate [intracellular] + H+ [intracellular]
480. D-Glyceraldehyde-3-phosphate:NADP+ oxidoreductase(phosphorylating): D-Glyceraldehyde 3-phosphate [intracellular] + Orthophosphate [intracellular] + NADP+ [intracellular] <=> 3-Phospho-D-glyceroyl phosphate [intracellular] + NADPH [intracellular] + H+ [intracellular]
481. Shikimate:NADP+ 5-oxidoreductase: Shikimate [intracellular] + NADP+ [intracellular] <=> 3-Dehydroshikimate [intracellular] + NADPH [intracellular] + H+ [intracellular]
482. ATP:shikimate 3-phosphotransferase: ATP [intracellular] + Shikimate [intracellular] <=> ADP [intracellular] + Shikimate 3-phosphate [intracellular] + H+ [intracellular]
483. 3.1.2.4: (S)-3-Hydroxyisobutyryl-CoA [intracellular] + H2O [intracellular] => CoA [intracellular] + (S)-3-Hydroxyisobutyrate [intracellular] + H+ [intracellular]
484. (R)-2,3-Dihydroxy-3-methylpentanoate:NADP+ oxidoreductase: (R)-2,3-Dihydroxy-3-methylpentanoate [intracellular] + NADP+ [intracellular] <=> NADPH [intracellular] + (R)-3-Hydroxy-3-methyl-2-oxopentanoate [intracellular] + H+ [intracellular]
485. 3-Hydroxy-2-methylpropanoate:NAD+ oxidoreductase: (S)-3-Hydroxyisobutyrate [intracellular] + NAD+ [intracellular] <=> (S)-Methylmalonate semialdehyde [intracellular] + NADH [intracellular] + H+ [intracellular]
486. (S)-2-Aceto-2-hydroxybutanoate:NADP+ oxidoreductase (isomerizing): (S)-2-Aceto-2-hydroxybutanoate [intracellular] <=> (R)-3-Hydroxy-3-methyl-2-oxopentanoate [intracellular]
487. L-Arogenate hydro-lyase (decarboxylating): L-Arogenate [intracellular] + H+ [intracellular] <=> L-Phenylalanine [intracellular] + H2O [intracellular] + CO2 [intracellular]
488. 4.4.1.1; 4.4.1.8: L-Cystine [intracellular] + H2O [intracellular] => Pyruvate [intracellular] + NH3 [intracellular] + Thiocysteine [intracellular] + H+ [intracellular]
489. L-Phenylalanine:2-oxoglutarate aminotransferase: L-Phenylalanine [intracellular] + 2-Oxoglutarate [intracellular] <=> Phenylpyruvate [intracellular] + L-Glutamate [intracellular]
490. Succinate:CoA ligase (ADP-forming): ATP [intracellular] + Succinate [intracellular] + CoA [intracellular] <=> ADP [intracellular] + Orthophosphate [intracellular] + Succinyl-CoA [intracellular]
491. 2',3'-Cyclic AMP 3'-nucleotidohydrolase: 2',3'-Cyclic AMP [intracellular] + H2O [intracellular] => 3'-AMP [intracellular] + H+ [intracellular]
492. Exchange: (NH3): (nothing) => NH3 (E) [extracellular]
493. Exchange: (Na+): (nothing) => Sodium (E) [extracellular]
494. Exchange: (Biotin): (nothing) => Biotin (E) [extracellular]
495. (3S)-3-Hydroxyacyl-CoA hydro-lyase: (3S)-3-Hydroxyacyl-CoA [intracellular] <=> trans-2,3-Dehydroacyl-CoA [intracellular] + H2O [intracellular]
496. 4.1.1.39: D-Ribulose 1,5-bisphosphate [intracellular] + Oxygen [intracellular] => 3-Phospho-D-glycerate [intracellular] + 2-Phosphoglycolate [intracellular] + 2 H+ [intracellular]
497. 5-Methyltetrahydropteroyltri-L-glutamate:L-homocysteine: 5-Methyltetrahydropteroyltri-L-glutamate [intracellular] + L-Homocysteine [intracellular] => Tetrahydropteroyltri-L-glutamate [intracellular] + L-Methionine [intracellular]
498. Exchange: (Cobalt): (nothing) => Cobalt (E) [extracellular]
499. ATP:nucleoside-diphosphate phosphatransferase: ATP [intracellular] + dIDP [intracellular] <=> ADP [intracellular] + dITP [intracellular]
500. L-Serine hydro-lyase (adding indoleglycerol-phosphate): L-Serine [intracellular] + Indole [intracellular] + H+ [intracellular] <=> L-Tryptophan [intracellular] + H2O [intracellular]
501. 2.5.1.47; 2.5.1.48: O-Acetyl-L-serine [intracellular] + Thiosulfate [intracellular] => S-Sulfo-L-cysteine [intracellular] + Acetate [intracellular] + H+ [intracellular]
502. GTP 7,8-8,9-dihydrolase (pyrophosphate-forming): GTP [intracellular] + 3 H2O [intracellular] => Formate [intracellular] + 2,5-Diamino-6-hydroxy-4-(5'-phosphoribosylamino)-pyrimidine [intracellular] + Pyrophosphate [intracellular] + 3 H+ [intracellular]
503. GTP 7,8-8,9-dihydrolase: GTP [intracellular] + H2O [intracellular] => Formamidopyrimidine nucleoside triphosphate [intracellular]
504. ATP:GTP 3'-pyrophosphotransferase: ATP [intracellular] + GTP [intracellular] => AMP [intracellular] + Guanosine 3'-diphosphate 5'-triphosphate [intracellular] + H+ [intracellular]
505. GTP:pyruvate O2-phosphotransferase: GTP [intracellular] + Pyruvate [intracellular] => GDP [intracellular] + Phosphoenolpyruvate [intracellular] + H+ [intracellular]
506. 3-Isopropylmalate:NAD+ oxidoreductase: 3-Isopropylmalate [intracellular] + NAD+ [intracellular] <=> 3-Carboxy-4-methyl-2-oxopentanoate [intracellular] + NADH [intracellular] + H+ [intracellular]
507. 2.3.1.-: S-(2-Methylpropanoyl)-dihydrolipoamide [intracellular] + CoA [intracellular] => 2-Methylpropanoyl-CoA [intracellular] + Dihydrolipoamide [intracellular]
508. 2-Methylpropanoyl-CoA:(acceptor) 2,3-oxidoreductase: 2-Methylpropanoyl-CoA [intracellular] + FAD [intracellular] => 2-Methylprop-2-enoyl-CoA [intracellular] + FADH2 [intracellular]
509. N-(5-Phospho-beta-D-ribosyl)anthranilate ketol-isomerase: N-(5-Phospho-D-ribosyl)anthranilate [intracellular] <=> 1-(2-Carboxyphenylamino)-1'-deoxy-D-ribulose 5'-phosphate [intracellular]
510. 1-(2-Carboxyphenylamino)-1-deoxy-D-ribulose-5-phosphate: 1-(2-Carboxyphenylamino)-1'-deoxy-D-ribulose 5'-phosphate [intracellular] + H+ [intracellular] <=> Indoleglycerol phosphate [intracellular] + CO2 [intracellular] + H2O [intracellular]
511. Succinate:(acceptor) oxidoreductase: Succinate [intracellular] + FAD [intracellular] <=> Fumarate [intracellular] + FADH2 [intracellular]
512. Succinyl-CoA:3-oxo-acid CoA-transferase: Succinyl-CoA [intracellular] + Acetoacetate [intracellular] <=> Succinate [intracellular] + Acetoacetyl-CoA [intracellular]
513. ATP:2-amino-4-hydroxy-6-hydroxymethyl-7,8-dihydropteridine: ATP [intracellular] + 2-Amino-4-hydroxy-6-hydroxymethyl-7,8-dihydropteridine [intracellular] => AMP [intracellular] + 2-Amino-7,8-dihydro-4-hydroxy-6-(diphosphooxymethyl)pteridine [intracellular] + H+ [intracellular]
514. Exchange: (K+): (nothing) => Potassium (E) [extracellular]
515. 2-Amino-4-hydroxy-6-(D-erythro-1,2,3-trihydroxypropyl)-7,8-: 2-Amino-4-hydroxy-6-(D-erythro-1,2,3-trihydroxypropyl)-7,8- [intracellular] <=> Glycolaldehyde [intracellular] + 2-Amino-4-hydroxy-6-hydroxymethyl-7,8-dihydropteridine [intracellular]
516. L-Serine hydro-lyase (adding homocysteine): L-Serine [intracellular] + L-Homocysteine [intracellular] + H+ [intracellular] => L-Cystathionine [intracellular] + H2O [intracellular]
517. 2-Amino-4-hydroxy-6-(erythro-1,2,3-trihydroxypropyl): 2-Amino-4-hydroxy-6-(erythro-1,2,3-trihydroxypropyl) [intracellular] + 3 H2O [intracellular] => 2-Amino-4-hydroxy-6-(D-erythro-1,2,3-trihydroxypropyl)-7,8- [intracellular] + 3 Orthophosphate [intracellular] + 2 H+ [intracellular]
518. 2.7.1.156: Adenosyl cobinamide [intracellular] + GTP [intracellular] <=> Adenosyl cobinamide phosphate [intracellular] + GDP [intracellular] + H+ [intracellular]
519. Donor:hydrogen-peroxide oxidoreductase: L-Phenylalanine [intracellular] + Oxygen [intracellular] <=> 2-Phenylacetamide [intracellular] + CO2 [intracellular]
520. 3.6.1.-: Dihydroneopterin phosphate [intracellular] + H2O [intracellular] => 2-Amino-4-hydroxy-6-(D-erythro-1,2,3-trihydroxypropyl)-7,8- [intracellular] + Orthophosphate [intracellular]
521. Exchange: (Folate): (nothing) => Folate (E) [extracellular]
522. Exchange: (Thiamin): (nothing) => Thiamin (E) [extracellular]
523. 2-Isopropylmalate hydro-lyase: 2-Isopropylmalate [intracellular] <=> 2-Isopropylmaleate [intracellular] + H2O [intracellular]
524. meso-2,6-Diaminoheptanedioate carboxy-lyase: meso-2,6-Diaminoheptanedioate [intracellular] + H+ [intracellular] <=> L-Lysine [intracellular] + CO2 [intracellular]
525. N-Methylimidazolidine-2,4-dione amidohydrolase (ATP-hydrolysing): ATP [intracellular] + N-Methylhydantoin [intracellular] + 2 H2O [intracellular] => ADP [intracellular] + Orthophosphate [intracellular] + N-Carbamoylsarcosine [intracellular] + 2 H+ [intracellular]
526. 4-Guanidinobutanamide amidohydrolase: 4-Guanidinobutanamide [intracellular] + H2O [intracellular] <=> 4-Guanidinobutanoate [intracellular] + NH3 [intracellular] + H+ [intracellular]
527. Octanoyl-CoA:acetyl-CoA C-acyltransferase: Octanoyl-CoA [intracellular] + Acetyl-CoA [intracellular] <=> CoA [intracellular] + 3-Oxodecanoyl-CoA [intracellular]
528. Octanoyl-CoA:oxygen 2-oxidoreductase: Octanoyl-CoA [intracellular] + FAD [intracellular] => trans-Oct-2-enoyl-CoA [intracellular] + FADH2 [intracellular]
529. 2-Amino-4-hydroxy-6-(erythro-1,2,3-trihydroxypropyl): 2,5-Diamino-6-(5'-triphosphoryl-3',4'-trihydroxy-2'-oxopentyl)- [intracellular] <=> 2-Amino-4-hydroxy-6-(erythro-1,2,3-trihydroxypropyl) [intracellular] + H2O [intracellular]
530. 3.6.1.-: 2-Amino-4-hydroxy-6-(erythro-1,2,3-trihydroxypropyl) [intracellular] + H2O [intracellular] => Dihydroneopterin phosphate [intracellular] + Pyrophosphate [intracellular] + 2 H+ [intracellular]
531. N-(5'-Phospho-D-ribosylformimino)-5-amino-1-: 5-(5-Phospho-D-ribosylaminoformimino)-1-(5-phosphoribosyl)- [intracellular] <=> N-(5'-Phospho-D-1'-ribulosylformimino)-5-amino-1-(5''-phospho-D- [intracellular]
532. 2.3.1.-: S-(2-Methylbutanoyl)-dihydrolipoamide [intracellular] + CoA [intracellular] => 2-Methylbutanoyl-CoA [intracellular] + Dihydrolipoamide [intracellular]
533. 2-Methylbutanoyl-CoA:(acceptor) 2,3-oxidoreductase: 2-Methylbutanoyl-CoA [intracellular] + FAD [intracellular] => 2-Methylbut-2-enoyl-CoA [intracellular] + FADH2 [intracellular]
534. L-Ornithine ammonia-lyase(cyclizing): L-Ornithine [intracellular] => L-Proline [intracellular] + NH3 [intracellular] + H+ [intracellular]
535. 4.1.1.81: L-Threonine O-3-phosphate [intracellular] + 2 H+ [intracellular] <=> D-1-Aminopropan-2-ol O-phosphate [intracellular] + CO2 [intracellular]
536. -: L-Threonine [intracellular] <=> L-Threonine O-3-phosphate [intracellular]
537. L-Malate glyoxylate-lyase (CoA-acetylating): Acetyl-CoA [intracellular] + H2O [intracellular] + Glyoxylate [intracellular] => (S)-Malate [intracellular] + CoA [intracellular] + H+ [intracellular]
538. L-Ornithine:2-oxo-acid aminotransferase: L-Ornithine [intracellular] + 2-Oxoglutarate [intracellular] <=> L-Glutamate 5-semialdehyde [intracellular] + L-Glutamate [intracellular]
539. (S)-2-Acetolactate pyruvate-lyase (carboxylating): 2-(alpha-Hydroxyethyl)thiamine diphosphate [intracellular] + Pyruvate [intracellular] => (S)-2-Acetolactate [intracellular] + Thiamin diphosphate [intracellular]
540. N2-Acetyl-L-ornithine amidohydrolase: N-Acetylornithine [intracellular] + H2O [intracellular] => Acetate [intracellular] + L-Ornithine [intracellular]
541. 6.3.1.10: Adenosyl cobyrinate hexaamide [intracellular] + D-1-Aminopropan-2-ol O-phosphate [intracellular] + ATP [intracellular] <=> Adenosyl cobinamide phosphate [intracellular] + ADP [intracellular] + Orthophosphate [intracellular] + H+ [intracellular]
542. 4.2.1.75: Hydroxymethylbilane [intracellular] <=> Uroporphyrinogen III [intracellular] + H2O [intracellular]
543. (S)-2-Aceto-2-hydroxybutanoate pyruvate-lyase (carboxylating): 2-Oxobutanoate [intracellular] + 2-(alpha-Hydroxyethyl)thiamine diphosphate [intracellular] => (S)-2-Aceto-2-hydroxybutanoate [intracellular] + Thiamin diphosphate [intracellular]
544. 1.3.1.76: Precorrin 2 [intracellular] + NAD+ [intracellular] <=> Sirohydrochlorin [intracellular] + NADH [intracellular] + H+ [intracellular]
545. Free: (Hydrogen): (nothing) => Hydrogen (E) [extracellular]
546. Exchange: (Cobalamide Coenzyme): (nothing) => Cobamide coenzyme (E) [extracellular]
547. 2-Phospho-D-glucerate hydro-lyase: 2-Phospho-D-glycerate [intracellular] <=> Phosphoenolpyruvate [intracellular] + H2O [intracellular]
548. 1.16.8.1: Cob(II)yrinate a,c diamide [intracellular] + NADH [intracellular] <=> Cob(I)yrinate a,c diamide [intracellular] + NAD+ [intracellular] + H+ [intracellular]
549. Propanoate:CoA ligase (AMP-forming): ATP [intracellular] + Propanoate [intracellular] => Pyrophosphate [intracellular] + Propinol adenylate [intracellular]
550. L-serine ammonia-lyase: L-Serine [intracellular] => Pyruvate [intracellular] + NH3 [intracellular]
551. Symport: (Proline:Na+): L-Proline (E) [extracellular] + H+ (pmf associated) [intracellular] <=> L-Proline [intracellular] + H+ [intracellular]
552. 10-Formyltetrahydrofolate:5'-phosphoribosyl-5-amino-4-: 10-Formyltetrahydrofolate [intracellular] + 1-(5'-Phosphoribosyl)-5-amino-4-imidazolecarboxamide [intracellular] <=> Tetrahydrofolate [intracellular] + 1-(5'-Phosphoribosyl)-5-formamido-4-imidazolecarboxamide [intracellular]
553. ABC-T: (Copper): ATP [intracellular] + H2O [intracellular] + Copper (E) [extracellular] => ADP [intracellular] + Orthophosphate [intracellular] + H+ [intracellular] + Copper [intracellular]
554. ABC-T: (Arsenite): Arsenite (E) [extracellular] + ATP [intracellular] + H2O [intracellular] => Arsenite [intracellular] + ADP [intracellular] + Orthophosphate [intracellular] + H+ [intracellular]
555. ABC-T: (Vit B12): Vitamin B12 (E) [extracellular] + ATP [intracellular] + H2O [intracellular] => Vitamin B12 [intracellular] + ADP [intracellular] + Orthophosphate [intracellular] + H+ [intracellular]
556. ABC-T: (3-Phospho-glycerate): 3-Phospho-D-Glycerate (E) [extracellular] + ATP [intracellular] + H2O [intracellular] => 3-Phospho-D-glycerate [intracellular] + ADP [intracellular] + Orthophosphate [intracellular] + H+ [intracellular]
557. Antiport: (Na+:H+): Sodium [intracellular] + 2 H+ (pmf associated) [intracellular] => 2 H+ [intracellular] + Sodium (pmf associated) [intracellular]
558. Halorhodopsin: (Nitrate): Nitrate (E) [extracellular] + Photon [intracellular] => Nitrate [intracellular]
559. 1-(5'-Phosphoribosyl)-5-amino-4-(N-succinocarboxamide)-imidazole: 1-(5'-Phosphoribosyl)-5-amino-4-(N-succinocarboxamide)-imidazole [intracellular] <=> Fumarate [intracellular] + 1-(5'-Phosphoribosyl)-5-amino-4-imidazolecarboxamide [intracellular]
560. 2.4.2.-: 1-(5'-Phosphoribosyl)-5-amino-4-imidazolecarboxamide [intracellular] + L-Glutamate [intracellular] + D-erythro-1-(Imidazol-4-yl)glycerol 3-phosphate [intracellular] + H+ [intracellular] <=> N-(5'-Phospho-D-1'-ribulosylformimino)-5-amino-1-(5''-phospho-D- [intracellular] + L-Glutamine [intracellular]
561. Succinyl-CoA:2,3,4,5-tetrahydropyridine-2,6-dicarboxylate: Succinyl-CoA [intracellular] + 2,3,4,5-Tetrahydrodipicolinate [intracellular] + H2O [intracellular] <=> CoA [intracellular] + N-Succinyl-2-L-amino-6-oxoheptanedioate [intracellular]
562. (S)-3-Hydroxydodecanoyl-CoA hydro-lyase: (S)-3-Hydroxydodecanoyl-CoA [intracellular] <=> 2-trans-Dodecenoyl-CoA [intracellular] + H2O [intracellular]
563. 3-Phosphoserine:2-oxoglutarate aminotransferase: 3-Phosphonooxypyruvate [intracellular] + L-Glutamate [intracellular] <=> O-Phospho-L-serine [intracellular] + 2-Oxoglutarate [intracellular] + H+ [intracellular]
564. Symport: (Cl-:H+): Cl- (E) [extracellular] + H+ (pmf associated) [intracellular] => Cl- [intracellular] + H+ [intracellular]
565. Symport: (Pantothenate:Na+): Pantothenate (E) [extracellular] + Sodium (pmf associated) [intracellular] => Pantothenate [intracellular] + Sodium [intracellular]
566. Exchange: (Cl-): (nothing) => Cl- (E) [extracellular]
567. 2.7.1.156: Adenosyl cobinamide [intracellular] + ATP [intracellular] <=> Adenosyl cobinamide phosphate [intracellular] + ADP [intracellular] + H+ [intracellular]
568. (S)-Malate:NADP+ oxidoreductase(oxaloacetate-decarboxylating): (S)-Malate [intracellular] + NADP+ [intracellular] => Pyruvate [intracellular] + CO2 [intracellular] + NADPH [intracellular]
569. 2.7.7.62: Adenosyl cobinamide phosphate [intracellular] + GTP [intracellular] <=> Adenosine-GDP-cobinamide [intracellular] + Pyrophosphate [intracellular]
570. 2.5.1.17: Cob(I)yrinate a,c diamide [intracellular] + ATP [intracellular] + H2O [intracellular] <=> Adenosyl cobyrinate a,c diamide [intracellular] + Pyrophosphate [intracellular] + Orthophosphate [intracellular] + H+ [intracellular]
571. 6.3.5.10: Adenosyl cobyrinate a,c diamide [intracellular] + 4 L-Glutamine [intracellular] + 4 ATP [intracellular] + 4 H2O [intracellular] <=> Adenosyl cobyrinate hexaamide [intracellular] + 4 L-Glutamate [intracellular] + 4 Orthophosphate [intracellular] + 4 ADP [intracellular] + 4 H+ [intracellular]
572. 6.3.1.10: Adenosyl cobyrinate hexaamide [intracellular] + 1-Aminopropan-2-ol [intracellular] <=> Adenosyl cobinamide [intracellular] + H2O [intracellular]
573. 2.7.8.26: Adenosine-GDP-cobinamide [intracellular] + alpha-Ribazole [intracellular] => Cobamide coenzyme [intracellular] + GMP [intracellular] + H+ [intracellular]
574. Exchange: (Glucose): (nothing) => D-Glucose (E) [extracellular]
575. Exchange: (Photon): (nothing) => Photon [intracellular]
576. Acetyl-CoA:orthophosphate acetyltransferase: Acetyl-CoA [intracellular] + Orthophosphate [intracellular] <=> CoA [intracellular] + Acetyl phosphate [intracellular]
577. Exchange: (Succinate): (nothing) => Succinate (E) [extracellular]
578. 1-(5'-Phosphoribosyl)-5-amino-4-imidazolecarboxamide:pyrophosphate: 1-(5'-Phosphoribosyl)-5-amino-4-imidazolecarboxamide [intracellular] + Pyrophosphate [intracellular] + H+ [intracellular] <=> 5-Amino-4-imidazolecarboxyamide [intracellular] + 5-Phospho-alpha-D-ribose 1-diphosphate [intracellular]
579. Acetate:CoA ligase (ADP-forming): ATP [intracellular] + Acetate [intracellular] + CoA [intracellular] => ADP [intracellular] + Acetyl-CoA [intracellular] + Orthophosphate [intracellular]
580. 2.2.1.6: 2 Pyruvate [intracellular] + H+ [intracellular] => (S)-2-Acetolactate [intracellular] + CO2 [intracellular]
581. Exchange: (Acetate): (nothing) => Acetate (E) [extracellular]
582. Acetyl-CoA hydrolase: Acetyl-CoA [intracellular] + H2O [intracellular] => CoA [intracellular] + Acetate [intracellular] + H+ [intracellular]
583. Exchange: (D-Galactose): (nothing) => D-Galactose (E) [extracellular]
584. Sink: (Biomass): (nothing) => Biomass (OD ml) [intracellular]
585. Exchange: (Ornithine): (nothing) => L-Ornithine (E) [extracellular]
586. (S)-3-Hydroxytetradecanoyl-CoA hydro-lyase: (S)-3-Hydroxytetradecanoyl-CoA [intracellular] <=> trans-Tetradec-2-enoyl-CoA [intracellular] + H2O [intracellular]
587. 3.6.1.15: Thiamin diphosphate [intracellular] + H2O [intracellular] => Thiamin monophosphate [intracellular] + Orthophosphate [intracellular] + H+ [intracellular]
588. Decanoyl-CoA:acetyl-CoA C-acyltransferase: Decanoyl-CoA [intracellular] + Acetyl-CoA [intracellular] <=> CoA [intracellular] + 3-Oxododecanoyl-CoA [intracellular]
589. (S)-3-Hydroxydodecanoyl-CoA:NAD+ oxidoreductase: (S)-3-Hydroxydodecanoyl-CoA [intracellular] + NAD+ [intracellular] <=> 3-Oxododecanoyl-CoA [intracellular] + NADH [intracellular] + H+ [intracellular]
590. 2.7.4.16: ATP [intracellular] + Thiamin monophosphate [intracellular] => ADP [intracellular] + Thiamin diphosphate [intracellular]
591. 2.7.1.49: ATP [intracellular] + 4-Amino-5-hydroxymethyl-2-methylpyrimidine [intracellular] => ADP [intracellular] + 4-Amino-2-methyl-5-phosphomethylpyrimidine [intracellular] + H+ [intracellular]
592. ThiC: Aminoimidazole ribotide [intracellular] => 4-Amino-5-hydroxymethyl-2-methylpyrimidine [intracellular]
593. Exchange: (Fumarate): (nothing) => Fumarate (E) [extracellular]
594. Exchange: (Malate): (nothing) => (S)-Malate (E) [extracellular]
595. Exchange (Molybdenum): (nothing) => Molybdenum (E) [extracellular]
596. Citrate hydro-lyase: Citrate [intracellular] <=> cis-Aconitate [intracellular] + H2O [intracellular]
597. Exchange: (Pyruvate): (nothing) => Pyruvate (E) [extracellular]
598. (S)-3-Hydroxyhexadecanoyl-CoA:NAD+ oxidoreductase: (S)-3-Hydroxyhexadecanoyl-CoA [intracellular] + NAD+ [intracellular] <=> 3-Oxopalmitoyl-CoA [intracellular] + NADH [intracellular] + H+ [intracellular]
599. Exchange: (Hexadecanoic Acid): (nothing) => Hexadecanoic acid (E) [extracellular]
600. (S)-3-Hydroxyhexadecanoyl-CoA hydro-lyase: (S)-3-Hydroxyhexadecanoyl-CoA [intracellular] <=> trans-Hexadec-2-enoyl-CoA [intracellular] + H2O [intracellular]
601. (S)-3-Hydroxytetradecanoyl-CoA:NAD+ oxidoreductase: (S)-3-Hydroxytetradecanoyl-CoA [intracellular] + NAD+ [intracellular] <=> 3-Oxotetradecanoyl-CoA [intracellular] + NADH [intracellular] + H+ [intracellular]
602. 2,3,4,5-Tetrahydrodipicolinate:NADP+ oxidoreductase: 2,3,4,5-Tetrahydrodipicolinate [intracellular] + NADP+ [intracellular] <=> L-2,3-Dihydrodipicolinate [intracellular] + NADPH [intracellular] + H+ [intracellular]
603. 2,3,4,5-Tetrahydrodipicolinate:NAD+ oxidoreductase: 2,3,4,5-Tetrahydrodipicolinate [intracellular] + NAD+ [intracellular] <=> L-2,3-Dihydrodipicolinate [intracellular] + NADH [intracellular] + H+ [intracellular]
604. ATP:D-glucose 6-phosphotransferase: ATP [intracellular] + D-Mannose [intracellular] <=> ADP [intracellular] + D-Mannose 6-phosphate [intracellular] + H+ [intracellular]
605. 1-(5-Phosphoribosyl)-5-amino-4-carboxyimidazole:L-aspartate ligase: ATP [intracellular] + 1-(5-Phospho-D-ribosyl)-5-amino-4-imidazolecarboxylate [intracellular] + L-Aspartate [intracellular] <=> ADP [intracellular] + Orthophosphate [intracellular] + 1-(5'-Phosphoribosyl)-5-amino-4-(N-succinocarboxamide)-imidazole [intracellular] + H+ [intracellular]
606. Hexanoyl-CoA:(acceptor) 2,3-oxidoreductase: Hexanoyl-CoA [intracellular] + FAD [intracellular] => trans-Hex-2-enoyl-CoA [intracellular] + FADH2 [intracellular]
607. Exchange: (Glycerol): (nothing) => Glycerol (E) [extracellular]
608. 3.1.3.73: N1-(5-Phospho-alpha-D-ribosyl)-5,6-dimethylbenzimidazole [intracellular] + H2O [intracellular] => alpha-Ribazole [intracellular] + Orthophosphate [intracellular]
609. Exchange: (Glycerol 1-p): (nothing) => Glycerol 1-phosphate (E) [extracellular]
610. Exchange: (Lactate): (nothing) => (R)-Lactate (E) [extracellular]
611. Exchange: (Magnesium): (nothing) => Magnesium (E) [extracellular]

This is Gonzalez2010_N_pharaonis_metabolism (BioModels MODEL1011080001).

Publication: PMID 20543878

This is metabolic network reconstruction of Natronomonas pharaonis described in the article
Characterization of growth and metabolism of the haloalkaliphile Natronomonas pharaonis.
Gonzalez O, Oberwinkler T, Mansueto L, Pfeiffer F, Mendoza E, Zimmer R, Oesterhelt D. PLoS Comput Biol. 2010 Jun 3;6(6):e1000799. PMID: 20543878 , DOI: e1000799. doi:10.1371/journal.pcbi.1000799
Abstract:
Natronomonas pharaonis is an archaeon adapted to two extreme conditions: high salt concentration and alkaline pH. It has become one of the model organisms for the study of extremophilic life. Here, we present a genome-scale, manually curated metabolic reconstruction for the microorganism. The reconstruction itself represents a knowledge base of the haloalkaliphile's metabolism and, as such, would greatly assist further investigations on archaeal pathways. In addition, we experimentally determined several parameters relevant to growth, including a characterization of the biomass composition and a quantification of carbon and oxygen consumption. Using the metabolic reconstruction and the experimental data, we formulated a constraints-based model which we used to analyze the behavior of the archaeon when grown on a single carbon source. Results of the analysis include the finding that Natronomonas pharaonis, when grown aerobically on acetate, uses a carbon to oxygen consumption ratio that is theoretically near-optimal with respect to growth and energy production. This supports the hypothesis that, under simple conditions, the microorganism optimizes its metabolism with respect to the two objectives. We also found that the archaeon has a very low carbon efficiency of only about 35%. This inefficiency is probably due to a very low P/O ratio as well as to the other difficulties posed by its extreme environment.
This model was downloaded from the supplemetary materials to the article. To make this file valid SBML, some minor changes had to be done. The reaction Test_sink and empty lists were removed. (part 5 of 6)